Automatic matches of the figure's words to Homo sapiens gene names (unchecked): PTGIS, HPGDS, PTGER4, TBXAS1, TFDP2, PTGER3, PTGER1, TFDP1, GPR162

Caption: Prostaglandin biosynthetic pathway. Prostaglandins (PGs) are produced from cell membrane phospholipids from the precursor omega-6 polyunsaturated fatty acid, arachidonic acid. The cyclooxygenase enzymes are bifunctional enzymes that generate PGG2 and then the unstable intermediate PGH2. This intermediate is converted by tissue-specific synthases to PG that act on their respective receptors. cPGES, cytosolic prostaglandin E synthase; DP, prostaglandin E receptor; EP, prostaglandin E receptor; FP, prostaglandin F receptor; IP, prostaglandin I receptor; mPGES, microsomal prostaglandin E synthase; PGDS, prostaglandin D synthase; PGIS, prostaglandin I synthase; TP, thromboxane A receptor; TXS, thromboxane synthase; TXA2, thromboxane A2.
Paper: Use of NSAIDs in treating patients with arthritis. Leslie J Crofford. Arthritis Res Ther. 2013;15(Suppl 3):S2-S2. PMC3891482, F1
Pathway figure: Prostaglandin biosynthetic pathway
